Reaction: UDP-2(3-hydroxyoctadecanoyl)-3(3-hydroxypalmetoyl)glucosamine + acyl carrier protein = UDP-3-O(3-hydroxypalmetoyl)-D-glucosamine + (R)-3-Hydroxyoctadecanoyl-[acyl-carrier protein]
Not balanced or not checked.
Compounds:
- UDP-2(3-hydroxyoctadecanoyl)-3(3-hydroxypalmetoyl)glucosamine (MNXM13209; biggM:u23ga_HP)
- acyl carrier protein (named as in the source reaction)
- UDP-3-O(3-hydroxypalmetoyl)-D-glucosamine (MNXM1364404; biggM:u3hga_HP)
- (R)-3-Hydroxyoctadecanoyl-[acyl-carrier protein] (MNXM735180; biggM:3hoctaACP), C29H55N2O9PS*, charge -1, SMILES [*]OP(=O)([O-])OCC(C)(C)C(O)C(=O)NCCC(=O)NCCSC(=O)CC(O)CCCCCCCCCCCCCCC

The same reaction in each source database:
- BiGG: Acyl carrier protein + H+ + UDP-2(3-hydroxyoctadecanoyl)-3(3-hydroxypalmetoyl)glucosamine = (R)-3-Hydroxyoctadecanoyl-[acyl-carrier protein] + UDP-3-O(3-hydroxypalmetoyl)-D-glucosamine

Names: U23GAAT HP

Source identifiers: BiGG U23GAAT_HP
MetaNetX MNXR146625
